7 reactions in ModelSEED biochemistry, ordered through shared intermediates.

1. acetyl-CoA:3-methyl-2-oxobutanoate C-acetyltransferase (thioester-hydrolysing, carboxymethyl-forming) (rxn00902): CoA + H+ + 2-Isopropylmalate <=> H2O + Acetyl-CoA + 3-Methyl-2-oxobutanoate. EC 2.3.3.13, 4.1.3.12; dG'0 8.1 +/- 0.4 kcal/mol (eQuilibrator)
2. 2-Isopropylmalate hydro-lyase (rxn02789): 2-Isopropylmalate <=> H2O + 2-Isopropylmaleate. EC 4.2.1.33; dG'0 1.6 +/- 0.5 kcal/mol (eQuilibrator)
3. 3-Isopropylmalate hydro-lyase (rxn02811): 3-Isopropylmalate <=> H2O + 2-Isopropylmaleate. EC 4.2.1.33; dG'0 -0.2 +/- 0.5 kcal/mol (eQuilibrator)
4. 3-Isopropylmalate:NAD+ oxidoreductase (rxn03062): NAD + 3-Isopropylmalate <=> NADH + H+ + 2-isopropyl-3-oxosuccinate. EC 1.1.1.85; dG'0 6.4 +/- 0.3 kcal/mol (eQuilibrator)
5. R01652 (rxn01208): H+ + 2-isopropyl-3-oxosuccinate => CO2 + 4MOP. dG'0 -3.1 +/- 1.3 kcal/mol (Group contribution)
6. RXN-7692.c (rxn13209): H+ + 4MOP => CO2 + 3-Methylbutanal. EC 4.1.1.1; dG'0 -4.1 +/- 1.0 kcal/mol (Group contribution)
7. 3-Methylbutanol:NAD(P) oxidoreductase (rxn03955): NAD + Isoamyl alcohol <=> NADH + H+ + 3-Methylbutanal. EC 1.1.1.1, 1.1.1.265; dG'0 6.9 +/- 0.3 kcal/mol (eQuilibrator)

These steps belong to the MetaCyc pathway 3-methylbutanol biosynthesis (engineered).
Classes: Generation of Precursor Metabolite and Energy